Organism: Homo sapiens

Subunits
Integrin alpha-V (ITGAV, UniProt P06756). The alpha-V (ITGAV) integrins are receptors for vitronectin, cytotactin, fibronectin, fibrinogen, laminin, matrix metalloproteinase-2, osteopontin, osteomodulin, prothrombin, thrombospondin and vWF. They recognize the sequence R-G-D in a wide array of ligands. In case of HIV-1 infection, the interaction with extracellular viral Tat protein seems to enhance angiogenesis in Kaposi's sarcoma lesions.
Integrin beta-3 (ITGB3, UniProt P05106)
Protein NOV homolog (NOV, UniProt P48745). Immediate-early protein likely to play a role in cell growth regulation.

Enzyme or complex: ITGAV-ITGB3-NOV complex